OptFlux repository model iMF721: Pentose and glucuronate interconversions
Organism: an organism that the file does not name
2 reactions and 2 genes.
The model file names no subsystems; reactions are grouped by the subsystem or pathway that their identifiers have in BiGG, VMH, KEGG or MetaCyc, so a group may be only a fragment of its pathway.

- UTP + Glucose-1-phosphate ⇌ PPi + UDP-glucose in the cytosol. UTP:alpha-D-glucose-1-phosphate uridylyltransferase (EC 2.7.7.9), encoded by PSHAa0750.
- H2O + 2 NAD + UDP-glucose ⇌ 2 NADH + 3 H+ + UDPglucuronate in the cytosol. UDPglucose:NAD+ oxidoreductase (EC 1.1.1.22), encoded by PSHAa0444.

Genes: PSHAa0444, PSHAa0750